drl
Organism: Drosophila melanogaster
Protein name: Inactive tyrosine-protein kinase Drl

Ligands in cell-cell communication lists:
Ilp8: listed by FlyPhoneDB, FlyPhoneDB2; other; high rank; annotation
Wnt5 (Protein Wnt-5): listed by FlyPhoneDB, FlyPhoneDB2; other; high rank; annotation
CG31999: listed by FlyPhoneDB2; other; moderate rank; prediction
Cubn (Cubilin homolog): listed by FlyPhoneDB2; other; moderate rank; prediction
Cubn2: listed by FlyPhoneDB2; other; moderate rank; prediction
N (Neurogenic locus Notch protein): listed by FlyPhoneDB2; other; moderate rank; prediction
Wnt2 (Protein Wnt-2): listed by FlyPhoneDB2; other; moderate rank; prediction
crb (Protein crumbs): listed by FlyPhoneDB2; other; moderate rank; prediction
frac: listed by FlyPhoneDB2; other; moderate rank; prediction
shf (Protein shifted): listed by FlyPhoneDB2; other; moderate rank; prediction
uif: listed by FlyPhoneDB2; other; moderate rank; prediction